Olfr1284 (MGI:MGI:3031118)
Organism: Mus musculus
Type: Gene Ontology causal activity model

Annotated activities:
- Or4g17 acts causally upstream of or within sensory perception of smell [sequence alignment: PMID 14611657]
- Or4g17 acts causally upstream of or within G protein-coupled receptor signaling pathway [sequence alignment: PMID 14611657]
- Or4g17 has olfactory receptor activity [sequence alignment: PMID 14611657]
Other statements:
- Or4g17 (located in membrane) [sequence alignment: PMID 14611657]